PNAT
Source: PANTHER, through Pathway Commons. Organism: Homo sapiens.
Pathway Commons derived these pairs by rule from the database's reactions. Any PMIDs belong to those reactions, and may not test the pair.

Network:
3',5'-cyclic AMP affects PRKACA [PMID 17369818, 18784251, 18799465]; PRKACB [PMID 17369818, 18784251]; PRKACG, PRKAR2A, PRKAR2B, PRKX.
dopamine affects DRD1 [PMID 15985612, 31323226]; DRD5, GNAI1, GNAI2, GNAI3, GNB1, GNB2, GNB3, GNB4, GNG11, GNG3, GNG4, GNG8; SLC6A3 [PMID 20875051, 33785354].
dioleoyl phosphatidic acid affects SLC18A2.
Each of ADCY1, ADCY2, ADCY4, ADCY5, ADCY6, ADCY7, ADCY8, ADCY9 changes the state of PRKACA, PRKACB, PRKACG [PMID 1677768, 2001286, 2114169, 3104109, 6328915, 7589461 and 20 more]; PRKAR1A, PRKAR1B, PRKAR2A, PRKAR2B [PMID 1677768, 2001286, 2114169, 3104109, 6328915, 7589461 and 23 more].
ADCY3 changes the state of PRKACA, PRKACB, PRKACG [PMID 1677768, 2001286, 2114169, 3104109, 6328915, 7589461 and 21 more]; PRKAR1A, PRKAR1B, PRKAR2A, PRKAR2B [PMID 1677768, 2001286, 2114169, 3104109, 6328915, 7589461 and 24 more].
Each of GNAI1, GNAI2, GNAI3 changes the state of ADCY2, ADCY7 [PMID 2551506, 7476905, 11040035].
Each of PPP1CA, PPP1CC changes the state of SNAP23, SNAP25, SNAP29, STX3, VAMP1, VAMP2, VAMP3, VAMP8.
PPP1R1B changes the state of PPP1CA, PPP1CC.
PRKACA changes the state of KCNK3 [PMID 18516069, 21357689, 21838752]; KCNK9 [PMID 21357689]; PPP1R1B [PMID 6296685, 6501302, 11717349, 11880652, 15536496, 15726118 and 11 more]; SNAP23, SNAP29, STX3, VAMP1, VAMP2, VAMP3, VAMP8; SNAP25 [PMID 17325194, 18171919, 22311984].
Each of PRKACB, PRKACG changes the state of KCNK3, KCNK9, SNAP23, SNAP25, SNAP29, STX3, VAMP1, VAMP2, VAMP3, VAMP8; PPP1R1B [PMID 6296685, 6501302].
Each of PRKAR2A, PRKAR2B, PRKX changes the state of KCNK3, KCNK9, PPP1R1B, SNAP23, SNAP25, SNAP29, STX3, VAMP1, VAMP2, VAMP3, VAMP8.
TH changes the state of SLC18A2 [PMID 7912402, 10661506, 19815691, 21310168].
PRKACA controls phosphorylation of KCNK3 [PMID 18516069, 21357689, 21838752]; KCNK9 [PMID 21357689].
Each of PRKACB, PRKACG, PRKAR2A, PRKAR2B, PRKX controls phosphorylation of KCNK3, KCNK9.
DDC catalyses a step that precedes the step catalysed by DBH [PMID 567644, 4091266, 14416204]; SNAP23, SNAP25, SNAP29, STX3, VAMP1, VAMP2, VAMP3, VAMP8.
Each of SNAP23, SNAP25, SNAP29, STX3, VAMP1, VAMP2, VAMP3, VAMP8 catalyses a step that precedes the step catalysed by COMT, MAOA, MAOB.
tyrosine is consumed under control of TH.
dopamine is consumed under control of COMT [PMID 11160877]; DBH; MAOA [PMID 26721607]; MAOB [PMID 26721607, 30036687].
ATP(4-) is consumed under control of ADCY1, ADCY10, ADCY4, ADCY5, ADCY6, ADCY7, ADCY9 [PMID 1427768, 1677768, 2001286, 2114169, 3104109, 6328915 and 32 more]; ADCY2, ADCY8 [PMID 1677768, 2001286, 2114169, 3104109, 6328915, 7589461 and 19 more]; ADCY3 [PMID 1427768, 1677768, 2001286, 2114169, 3104109, 6328915 and 33 more]; GRM2, GRM3.
dioleoyl phosphatidic acid is consumed under control of DDC.
tyrosine is used to produce dioleoyl phosphatidic acid.
dopamine is used to produce (R)-noradrenaline.
ATP(4-) is used to produce 3',5'-cyclic AMP.
dioleoyl phosphatidic acid is used to produce dopamine.
Each of ADCY1, ADCY10, ADCY2, ADCY3, ADCY4, ADCY6, ADCY7, ADCY8, ADCY9 controls production of 3',5'-cyclic AMP [PMID 7814360, 12834807, 14734786].
ADCY5 controls production of 3',5'-cyclic AMP [PMID 7814360, 12834807, 14734786, 15521361].
DBH controls production of (R)-noradrenaline.
DDC controls production of dopamine.
Each of GRM2, GRM3 controls production of 3',5'-cyclic AMP.
TH controls production of dioleoyl phosphatidic acid.
Found in complexes with one another: DRD2, GNAI1, GNB1, GNG11 [PMID 14734786, 25733868].
Found in complexes with one another: DRD2, GNAI2, GNB2, GNG3 [PMID 14734786, 25733868].
Found in complexes with one another: DRD2, GNAI3, GNB3, GNG4 [PMID 14734786, 25733868].
Found in complexes with one another: DRD2, GNAI1, GNB4, GNG8 [PMID 25733868].
Found in complexes with one another: CLIC6, DRD2.
Found in complexes with one another: DRD2, EPB41.
Found in complexes with one another: DRD2, EPB41L1.
Found in complexes with one another: DRD2, EPB41L2.
Found in complexes with one another: DRD2, EPB41L3.
Found in complexes with one another: DRD2, FLNA.
Found in complexes with one another: DRD4, GNAI1, GNB1, GNG11 [PMID 14734786].
Found in complexes with one another: DRD4, GNAI2, GNB2, GNG3 [PMID 14734786].
Found in complexes with one another: DRD4, GNAI3, GNB3, GNG4 [PMID 14734786].
Found in complexes with one another: DRD4, GNAI2, GNB4, GNG8.
Found in complexes with one another: CLIC6, DRD4.
Found in complexes with one another: DRD4, EPB41.
Found in complexes with one another: DRD4, EPB41L1.
Found in complexes with one another: DRD4, EPB41L2.
Found in complexes with one another: DRD4, EPB41L3.
Found in complexes with one another: DRD4, FLNA.
Found in complexes with one another: GNAI2, GNB1, GNG3 [PMID 16172123, 25733868].
Found in complexes with one another: GNAI3, GNB1, GNG4 [PMID 25733868].
Found in complexes with one another: DRD1, GNB1, GNG8 [PMID 25733868].
Found in complexes with one another: DRD5, GNB1, GNG11.
Found in complexes with one another: GNAI1, GNB2, GNG11 [PMID 25733868].
Found in complexes with one another: GNAI3, GNB2, GNG4 [PMID 25733868].
Found in complexes with one another: DRD1, GNB2, GNG8 [PMID 25733868].
Found in complexes with one another: DRD5, GNB2, GNG3.
Found in complexes with one another: GNAI1, GNB3, GNG11 [PMID 14734786, 25733868].
Found in complexes with one another: GNAI2, GNB3, GNG3 [PMID 14734786, 25733868].
Found in complexes with one another: DRD1, GNB3, GNG8 [PMID 14734786, 25733868].
Found in complexes with one another: DRD5, GNB3, GNG4 [PMID 14734786].
Found in complexes with one another: GNAI3, GNB4, GNG11 [PMID 25733868].
Found in complexes with one another: DRD1, GNB4, GNG3 [PMID 25733868].
Found in complexes with one another: DRD5, GNB4, GNG4 [PMID 25733868].
Found in complexes with one another: GNAI2, GNG11.
Found in complexes with one another: DRD1, GNG11.
Found in complexes with one another: GNAI1, GNG3 [PMID 25733868].
Found in complexes with one another: GNAI3, GNG3.
Found in complexes with one another: GNAI1, GNG4 [PMID 25733868].
Found in complexes with one another: GNAI2, GNG4.
Found in complexes with one another: DRD1, GNG4.
Found in complexes with one another: GNAI3, GNG8.
Found in complexes with one another: DRD5, GNG8.
Found in complexes with one another: DRD1, EPB41L2.
Found in complexes with one another: DRD1, GNAZ.
Found in complexes with one another: DRD5, EPB41L2.
Found in complexes with one another: DRD5, GNAZ.

Genes (63): ADCY1, ADCY10, ADCY2, ADCY3, ADCY4, ADCY5, ADCY6, ADCY7, ADCY8, ADCY9, CLIC6, COMT, DBH, DDC, DRD1, DRD2, DRD4, DRD5, EPB41, EPB41L1, EPB41L2, EPB41L3, FLNA, GNAI1, GNAI2, GNAI3, GNAZ, GNB1, GNB2, GNB3, GNB4, GNG11, GNG3, GNG4, GNG8, GRM2, GRM3, KCNK3, KCNK9, MAOA, MAOB, PPP1CA, PPP1CC, PPP1R1B, PRKACA, PRKACB, PRKACG, PRKAR1A, PRKAR1B, PRKAR2A, PRKAR2B, PRKX, SLC18A2, SLC6A3, SNAP23, SNAP25, SNAP29, STX3, TH, VAMP1, VAMP2, VAMP3, VAMP8
Small molecules (6): (R)-noradrenaline; 3',5'-cyclic AMP; ATP(4-); dioleoyl phosphatidic acid; dopamine; tyrosine